Ligand: MMP2
Organism: Homo sapiens
Protein name: 72 kDa type IV collagenase

Receptors in cell-cell communication lists:
- SDC2 (Syndecan-2): listed by Baccin 2019 (via LIANA), CellTalkDB, Cellinker (via LIANA), EMBRACE (via LIANA), LRdb, NicheNet v2, OmniPath ligrecextra, Ramilowski 2015, connectomeDB2020, iTALK; secreted ligand; literature supported; PMID 17623663
- FGFR1 (Fibroblast growth factor receptor 1): listed by CellTalkDB, ConnectomeDB2025, LIANA consensus, NicheNet v2; PMID 8692946
- ITGAV+ITGB3: listed by Baccin 2019 (via LIANA), CellPhoneDB (via LIANA), CellPhoneDB v5, ICELLNET v2; ligand-receptor; Cell adhesion; PMID 20027628
- PECAM1 (Platelet endothelial cell adhesion molecule): listed by CellTalkDB, ConnectomeDB2025, LIANA consensus, NicheNet v2; inferred from the human pair; PMID 30793207
- CCR2 (C-C chemokine receptor type 2): listed by CellTalkDB, LIANA consensus, NicheNet v2; PMID 30132565
- DDR1 (Epithelial discoidin domain-containing receptor 1): listed by Cellinker (via LIANA), NicheNet v2
- F2R (Proteinase-activated receptor 1): listed by Cellinker (via LIANA), NicheNet v2
- EGFR (Epidermal growth factor receptor): listed by NicheNet v2
- ITGAV (Integrin alpha-V): listed by NicheNet v2
- ITGB3 (Integrin beta-3): listed by NicheNet v2
- LRP2 (Low-density lipoprotein receptor-related protein 2): listed by NicheNet v2
- MMP14+ITGAV+ITGB3: listed by CellChatDB v2; MMP signalling; cell-cell contact; PMID 29986882